Drug: Manganese chloride (USP)
KEGG drug D04852
Also called: Manganese chloride tetrahydrate (JAN); Lumenhance (TN)

## Properties
  Formula: MnCl2. 4H2O
  Exact mass: 196.9180
  Mol weight: 197.90

## Efficacy
  Diagnostic aid (contrast medium), Supplement (trace mineral)

## Classification
  USP drug classification > Electrolytes/Minerals/Metals/Vitamins > Electrolyte/ Mineral Replacement > Manganese
  Therapeutic category of drugs in Japan > 7  Agents not mainly for therapeutic purpose > 72  Intracorporeal diagnostic agents > 729  Miscellaneous > 7290  Miscellaneous

## Comment
  Component of Elemenmic (TN)
  Therapeutic category: 7290
  Product: D04852<JP/US>
  Product (mixture): D04956<JP>

## Cross-references
  CAS: 13446-34-9
  PubChem: 47206629
  ChEBI: 86368
  J-GLOBAL: J98.995I
